Pathway figure: PKD2 and PKD3 support EMT and cell migration
Paper: Protein Kinase D Enzymes as Regulators of EMT and Cancer Cell Invasion. Nisha Durand, et al. J Clin Med. 2016 Feb;5(2):20. PMC4773776, F4
Text mining of the figure suggests these Homo sapiens genes: PKD2, PAK4, GANAB, GIT1

Caption: PKD2 and PKD3 support EMT and cell migration. PKD2 and PKD3 form a complex in which basally-active PKD3 stimulates PAK4. Along with activated SSH1L, this leads to the dynamic reorganization of F-actin filaments necessary for cell migration. Both, PKD2 and PKD3 increase the expression and activation of uPA and MMPs augmenting ECM remodeling and enhancing cell migration. PKD3-dependent phosphorylation of GIT1 affects paxillin trafficking and drives cell migration. Use of the pan-PKD inhibitor CRT0066101 in PKD2/PKD3 positive cells with mesenchymal phenotype also demonstrated that these oncogenic versions of PKD may be potential inducers of EMT, but the prospective regulatory molecules in this pathway have not been identified.
